MNXR179886: R_Intracellular_Acetyl_adenylatetransport_between_cytosol_and_mitochondrion

Reaction: acetyl-AMP (MNXM1103443) [side 1] = acetyl-AMP (MNXM1103443) [side 2]
Mass and charge balanced. Transport between compartments.
Compounds:
- acetyl-AMP (MNXM1103443; chebi:142453), C12H15N5O8P, charge -1, SMILES CC(=O)OP(=O)([O-])OC[C@H]1O[C@@H](N2C=NC3=C2N=CN=C3N)[C@H](O)[C@@H]1O

The same reaction in each source database:
- ModelSEED rxn31554 (R_Intracellular_Acetyl_adenylatetransport_between_cytosol_and_mitochondrion; R_Intracellular_Acetyl_adenylatetransport; R_cmTrasport_C05993): Acetyl adenylate [inside] = Acetyl adenylate [outside]
